# chrS to ywrA operon

Organism: Bacillus subtilis 168
Source: SubtiWiki

Genes in order:
1. chrS (BSU_36110): transcriptional repressor (Lrp family)
2. ywrB (BSU_36120): chromate exporter
3. ywrA (BSU_36130): chromate exporter

Repressed by: chrS
Sigma factor: sigA
